A human disease entry

Genes:
(RTPS1) SMARCB1 (SWI/SNF related BAF chromatin remodeling complex subunit B1)
(RTPS2) SMARCA4 (SWI/SNF related BAF chromatin remodeling complex subunit ATPase 4)

Pathways:
ATP-dependent chromatin remodeling (hsa03082)

This disease is Rhabdoid predisposition syndrome.
KEGG disease H01134
Category: Cancer

Rhabdoid predisposition syndrome (RPS) is familial cases of highly malignant, aggressive, embryonal neoplasms manifested in early infancy and childhood that may originate from virtually any tissue, generally resulting in atypical teratoid rhabdoid tumors (AT/RTs) in the central nervous system and malignant rhabdoid tumors in the kidney or retroperitoneum. The vast majority demonstrate biallelic somatic inactivation of the SMARCB1 tumor suppressor within tumor cells. Mutations in SMRCA4 gene have also been identified.

Classification:
Human diseases in ICD-11 classification > 02 Neoplasms > Neoplasms of uncertain behaviour, except of lymphoid, haematopoietic, central nervous system or related tissues > 2F7Y  Neoplasms of uncertain behaviour of other specified site

Cross-references:
ICD-11: 2F7Y
MeSH: C563738 C567643
OMIM: 609322 613325

References:
Harris TJ et al. Case 168: rhabdoid predisposition syndrome--familial cancer syndromes in children. Radiology 259:298-302 (2011) PMID:21436099 [description, gene, marker]
Bourdeaut F et al. Frequent hSNF5/INI1 germline mutations in patients with rhabdoid tumor. Clin Cancer Res 17:31-8 (2011) PMID:21208904 [RTPS1]
Schneppenheim R et al. Germline nonsense mutation and somatic inactivation of SMARCA4/BRG1 in a family with rhabdoid tumor predisposition syndrome. Am J Hum Genet 86:279-84 (2010) PMID:20137775 [RTPS2]
